Pathway figure: Maize Flavonoid Biosynthesis, Regulation, and Human Health Relevance: A Review
Paper: Maize Flavonoid Biosynthesis, Regulation, and Human Health Relevance: A Review. Héctor A. Peniche-Pavía, et al. Molecules. 2022 Aug;27(16):5166. PMC9413827, F3

Caption: Biosynthetic genes for maize anthocyanin pathway. After the formation of the dihydroflavonol, five enzymatic steps catalyze its biotransformation into acylated maize anthocyanins. Those genes are the following: dihydroflavonol 4-reductase (ZmDFR, a1, EC 1.1.1.219), anthocyanidin synthase (ZmANS, a2, EC 1.14.20.4), anthocyanidin 3-O-glucosyltransferase (ZmAGT, bz1, EC 2.4.1.115), malonyl-CoA: anthocyanin 3-O-glucoside-6′′-O-malonyltransferase (Zm3MAT, aat1, EC 2.3.1.171), and flavonoid 3′,5′-O-methyltransferase (ZmAOMT, EC 2.1.1.267). The glutathione S-transferase (ZmGST, bz2, EC 2.5.1.18) and multidrug resistance protein (ZmABCC3 and ZmABCC4, MRP3 and MRP 4, EC 7.6.2.2) are required to deliver them inside the vacuole. References: [,].
